Curated chemical-gene interactions, Comparative Toxicogenomics Database
Organism: Rattus norvegicus

The compound results in increased expression of mRNA:
- Ccl2, Cxcl1, F3, Il1a, Il6 (PMID 32157350)
- Serpine1 (PMID 23727623)

The compound results in increased expression of protein:
- Cxcl1, Il1b, Il6, Tnf (PMID 18257742)
- Hmgb1 (PMID 32157350)
- Serpine1 (PMID 23727623)

The compound results in decreased activity of protein:
- Por (PMID 20561902)

Interactions in context:
- Hexadimethrine Bromide inhibits the reaction [the compound results in increased expression of CCL2 mRNA] (PMID 32157350)
- Acetylcysteine analog inhibits the reaction [the compound results in increased expression of CXCL1 protein] (PMID 18257742)
- Hexadimethrine Bromide inhibits the reaction [the compound results in increased expression of CXCL1 mRNA] (PMID 32157350)
- Hexadimethrine Bromide inhibits the reaction [the compound results in increased expression of F3 mRNA] (PMID 32157350)
- Hexadimethrine Bromide inhibits the reaction [the compound results in increased expression of HMGB1 protein] (PMID 32157350)
- Hexadimethrine Bromide inhibits the reaction [the compound results in increased expression of IL1A mRNA] (PMID 32157350)
- Acetylcysteine analog inhibits the reaction [the compound results in increased expression of IL1B protein] (PMID 18257742)
- Acetylcysteine analog inhibits the reaction [the compound results in increased expression of IL6 protein] (PMID 18257742)
- Hexadimethrine Bromide inhibits the reaction [the compound results in increased expression of IL6 mRNA] (PMID 32157350)
- Hexadimethrine Bromide inhibits the reaction [the compound results in increased expression of SERPINE1 mRNA] (PMID 32157350)
- Acetylcysteine analog inhibits the reaction [the compound results in increased expression of TNF protein] (PMID 18257742)

Effects on cell and tissue processes:
- the compound results in increased blood coagulation, in Blood (PMID 32157350)
- the compound results in increased pH reduction, in Arteries, Blood (PMID 32157350)
- Hexadimethrine Bromide inhibits the reaction [the compound results in increased pH reduction], in Arteries, Blood (PMID 32157350)

Compound: 2-chloroethyl ethyl sulfide (MeSH C031278)
